PLEKHA8 (Homo sapiens): relations recorded in Comparative Toxicogenomics Database
This database curates links between chemicals and genes. Its gene-to-gene pairs are inferred by rule, often only because both genes are linked to the same chemical, so the cited papers may not show a direct effect.

PLEKHA8 has its expression controlled by NOG [PMID 27188386].
PLEKHA8 is affected by 2,2',4,4',5,5'-hexachlorobiphenyl [PMID 34627992]; Arsenic [PMID 21291286]; CGP 52608 [PMID 28238834]; Lactic Acid [PMID 30851411]; Resveratrol [PMID 23557933]; aristolochic acid A [PMID 33212167]; benzo[a]pyrene [PMID 27901495]; cisplatin [PMID 27392435]; dorsomorphin [PMID 27188386]; doxorubicin [PMID 29803840]; ethyl methanesulfonate [PMID 23649840]; hydrogen peroxide [PMID 18951874]; lead(0) [PMID 19921347]; paracetamol [PMID 29067470]; phenylmercury acetate [PMID 26272509, 27188386]; sodium arsenite [PMID 34032870]; sunitinib [PMID 31533062]; trichostatin A [PMID 24935251, 26272509, 27188386].
PLEKHA8 is in a complex with RORA.